Organism: Rattus norvegicus (Rat)

Member: Cytochrome P450 4F3, gene Cyp4f3, UniProt Q3MID2
  leukotriene B4 + reduced [NADPH--hemoprotein reductase] + O2 => 18-hydroxy-leukotriene B4 + oxidized [NADPH--hemoprotein reductase] + H2O + H(+) [RHEA:53440]
  leukotriene B4 + reduced [NADPH--hemoprotein reductase] + O2 => 19-hydroxy-leukotriene B4 + oxidized [NADPH--hemoprotein reductase] + H2O + H(+) [RHEA:53436]
  Cofactors: heme
  Location: Endoplasmic reticulum membrane; Single-pass membrane protein. Microsome membrane; Single-pass membrane protein
  Function: A cytochrome P450 monooxygenase involved in the metabolism of the pro-inflammatory lipid mediator leukotriene B4 (LTB4). Hydroxylates at the omega-1 and omega-2 positions LTB4. This oxidation step leads to LTB4 inactivation, which is postulated to be a crucial part of the resolution of inflammation. Mechanistically, uses molecular oxygen inserting one oxygen atom into a substrate, and reducing the second into a water molecule, with two electrons provided by NADPH via cytochrome P450 reductase (CPR; NADPH-ferrihemoprotein reductase).
  Evidence for the pathway: by similarity

Pathway: leukotriene B4 degradation (lipid metabolism) in Rattus norvegicus (Rat).
